RFX5 (regulatory factor X, 5 (influences HLA class II expression))
Signalling relations curated in SPIKE. Organism: Homo sapiens.

Interacts with: HDAC2 (Y2H) [PMID 17145710]; SIN3B (Y2H) [PMID 17145710]